Pathway figure: Activating transcription factor 3 is crucial for antitumor activity and to strengthen the antiviral properties of Onconase
Paper: Activating transcription factor 3 is crucial for antitumor activity and to strengthen the antiviral properties of Onconase. Anna Vert, et al. Oncotarget. 2017 Feb 14;8(7):11692-11707. PMC5355296, F2
Candidate Homo sapiens genes, from OCR of the figure and alias matching: CREB5, ATF3, IL6, EGR1, TXNIP, GADD45A

Caption: ATF3 directly promotes the expression of GADD45A, PPP1R15A, and IL6. It indirectly increases the expression of TXNIP and EGR1 and binds to CREB5. ATF3 and GADD45A expression is increased by EGR1. IL6 affects the expression of ATF3 and indirectly that of EGR1. At the same time, IL6 indirectly affects and is affected by PPP1R15A and GADD45A, and it is also indirectly affected by TXNIP. Solid line: interaction between two genes or the proteins coded by them; solid arrows: direct effect on gene expression; dotted arrows: indirect effect on gene expression; solid double arrows: reciprocal direct effect on gene expression; dotted double arrows: reciprocal indirect effect on gene expression, no physical contact between them or the proteins coded by them is required; ovals: transcription regulators; squares: cytokines; circles: other functions. Figure designed using the Ingenuity Pathway Analysis (IPA) package available online at http://www.ingenuity.com/products/ipa Genes: ATF3, activation transcription factor 3; CREB5, cAMP responsive element binding protein 5; EGR1, early growth response 1; GADD45A, growth arrest and DNA damage-inducible, alpha; IL6, interleukin 6; PPP1R15A, protein phosphatase 1, regulatory subunit 15A; TXNIP, thioredoxin-interacting protein.
